# Lysine Metabolism (SMP0002434, PW002543)

Organism: Arabidopsis thaliana
Category: Metabolite Pathway / Metabolic

## Summary
The biosynthesis of lysine starts with oxoglutaric acid interacting with acetyl-coa through a homocitrate synthase resulting in the release of homocitric acid. This reaction may happen in the cytosol or in the mitochondria. The homocitric acid spontaneously releases water an is transformed into cis-homoaconitate, The cis-homoaconitate reacts with homoaconitase resulting in the release of water and a homoisocitrate. Homoisocitrate reacts with a NAD dependent homoisocitrate dehydrogenase resulting in the release of a carbon dioxide, a NADH and a oxoadipic acid. These set of reactions happen in the mitochondria. Oxoadipic acid reacts with a glutamic acid resulting in the release of oxoglutaric acid and aminoadipic acid. The aminoadipic acid reacts with a holo-[LYS2 peptidyl-carrier-protein] through an ATP driven L-2-aminoadipate reductase resulting in the release of AMP, pyrophosphate and L-2-aminoadipyl-[lys2 peptidyl-carrier-protein]. This resulting element reacts with a NADPH dependent L-2-aminoadipate reductase resulting in the release of allysine. Allysine reacts with a glutamic acid through a NADPH dependent saccharopine dehydrogenase resulting in the release of water, NADP and saccharopine. Saccharopine reacts with a water molecule and a NAD dependent saccharopine dehydrogenase resulting in the release of oxoglutaric acid and L-lysine. This last reaction is reversible and leads to the degradation of lysine

## Reactions and transport
1. Adenosine triphosphate + L-Aspartic acid => L-Aspartyl-4-phosphate + Adenosine diphosphate; enzyme: Aspartokinase, chloroplastic (AK3, AK-HSDH II, AK-HSDH I, AK-LYS1, CARAB-AK-LYS); EC 2.7.2.4,1.1.1.3; in Chloroplast
2. Hydrogen Ion + L-Aspartyl-4-phosphate + NADPH => Phosphate + L-Aspartate-semialdehyde + NADP; enzyme: Aspartate semialdehyde dehydrogenase (AT1G14810); in Chloroplast
3. L-Aspartate-semialdehyde + Pyruvic acid => Hydrogen Ion + Water + (2S,4S)-4-hydroxy-2,3,4,5-tetrahydrodipicolinate; enzyme: 4-hydroxy-tetrahydrodipicolinate synthase (DHDPS1, DHDPS2); EC 4.3.3.7; in Chloroplast
4. Hydrogen Ion + NADPH + (2S,4S)-4-hydroxy-2,3,4,5-tetrahydrodipicolinate => (S)-2,3,4,5-tetrahydrodipicolinate + Water + NADP; enzyme: 4-hydroxy-tetrahydrodipicolinate reductase (AT3G59890, AT2G44040); EC 1.17.1.8; in Chloroplast
5. (S)-2,3,4,5-tetrahydrodipicolinate + Hydrogen Ion + Water + L-Glutamic acid => Diaminopimelic acid + Oxoglutaric acid; enzyme: LL-diaminopimelate aminotransferase, chloroplastic (AGD2); EC 2.6.1.83; in Chloroplast
6. Diaminopimelic acid => meso-diaminopimelate; enzyme: Diaminopimelate epimerase, chloroplastic (AT3G53580); EC 5.1.1.7; in Chloroplast
7. Hydrogen Ion + meso-diaminopimelate => Carbon dioxide + L-Lysine; enzyme: Diaminopimelate decarboxylase (AT5G11880, AT3G14390); EC 4.1.1.20; in Chloroplast
8. Hydrogen Ion + L-Lysine => Cadaverine + Carbon dioxide; enzyme: S-adenosylmethionine decarboxylase proenzyme 1 (SAMDC); EC 4.1.1.50; in Cytosol
9. Oxoglutaric acid + Hydrogen Ion + L-Lysine + NADPH => NADP + Saccharopine + Water; enzyme: Alpha-aminoadipic semialdehyde synthase (AT4G33150); EC 1.5.1.8,1.5.1.9; in Cytosol
10. NAD + Saccharopine + Water => Hydrogen Ion + NADH + (S)-2-amino-6-oxohexanoate + L-Glutamic acid; enzyme: Alpha-aminoadipic semialdehyde synthase (AT4G33150); in Cytosol
11. NAD + (S)-2-amino-6-oxohexanoate + Water => Hydrogen Ion + NADH + Aminoadipic acid; in Cytosol
12. Oxoglutaric acid + Aminoadipic acid => Oxoadipic acid + L-Glutamic acid; in Cytosol
13. NAD + Oxoadipic acid + Coenzyme A => Carbon dioxide + NADH + Glutaryl-CoA; in Cytosol
14. Phosphate + Adenosine diphosphate + Glutaryl-CoA => Adenosine triphosphate + Coenzyme A + Glutaric acid; in Cytosol
15. Glutaric acid + oxidized electron acceptor => Glutaconic acid + reduced electron acceptor; in Cytosol
16. Glutaconic acid => 2-Hydroxyglutarate + Water; in Cytosol
17. 2-Hydroxyglutarate + oxidized electron acceptor => reduced electron acceptor + Oxoglutaric acid; enzyme: D-2-hydroxyglutarate dehydrogenase, mitochondrial (D2HGDH); EC 1.1.99.39; in Mitochondrion
18. Hydrogen Ion + Glutaryl-CoA + Oxidized flavoprotein <=> Reduced flavoprotein + Glutaconyl-CoA; in Cytosol
19. Hydrogen Ion + Glutaconyl-CoA => Crotonoyl-CoA + Carbon dioxide; in Cytosol
20. Water + Crotonoyl-CoA => 3-Hydroxybutyryl-CoA; enzyme: Enoyl-CoA hydratase (ECH2, MFP2); EC 4.2.1.17,5.1.2.3, 5.3.3.8, 1.1.1.35; in Peroxisome
21. 3-Hydroxybutyryl-CoA + NAD => Acetoacetyl-CoA + Hydrogen Ion + NADH; enzyme: Peroxisomal fatty acid beta-oxidation multifunctional protein MFP2 (MFP2); EC 4.2.1.17,5.1.2.3, 5.3.3.8, 1.1.1.35; in Peroxisome
22. Acetoacetyl-CoA => Coenzyme A + Acetyl-CoA; enzyme: acetyl-CoA C-acetyltransferase (ACAT2, AACT1); EC 2.3.1.9; in Cytosol

## Proteins
4-hydroxy-tetrahydrodipicolinate reductase 1, chloroplastic (AT2G44040, O80574); 4-hydroxy-tetrahydrodipicolinate reductase 2, chloroplastic (AT3G59890, Q8LB01); LL-diaminopimelate aminotransferase, chloroplastic (AGD2, Q93ZN9); Aspartate semialdehyde dehydrogenase (AT1G14810, Q8VYI4); 4-hydroxy-tetrahydrodipicolinate synthase 2, chloroplastic (DHDPS2, Q9FVC8); 4-hydroxy-tetrahydrodipicolinate synthase 1, chloroplastic (DHDPS1, Q9LZX6); Reduced flavoprotein; Oxidized flavoprotein; Aspartokinase 2, chloroplastic (CARAB-AK-LYS, O23653); Aspartokinase 1, chloroplastic (AK-LYS1, Q9LYU8); Aspartokinase 3, chloroplastic (AK3, Q9S702); Bifunctional aspartokinase/homoserine dehydrogenase 2, chloroplastic (AK-HSDH II, O81852); Bifunctional aspartokinase/homoserine dehydrogenase 1, chloroplastic (AK-HSDH I, Q9SA18); Diaminopimelate decarboxylase 1, chloroplastic (AT3G14390, Q949X7); Diaminopimelate epimerase, chloroplastic (AT3G53580, Q9LFG2); Alpha-aminoadipic semialdehyde synthase (AT4G33150, Q9SMZ4); Diaminopimelate decarboxylase 2, chloroplastic (AT5G11880, Q94A94); Probable acetyl-CoA acetyltransferase, cytosolic 2 (AACT1, Q9FIK7); Acetyl-CoA acetyltransferase, cytosolic 1 (ACAT2, Q8S4Y1); D-2-hydroxyglutarate dehydrogenase, mitochondrial (D2HGDH, O23240); S-adenosylmethionine decarboxylase proenzyme 1 (SAMDC, Q96286); Enoyl-CoA hydratase 2, peroxisomal (ECH2, Q8VYI3); Peroxisomal fatty acid beta-oxidation multifunctional protein MFP2 (MFP2, Q9ZPI5)

## Metabolites
(2S,4S)-4-hydroxy-2,3,4,5-tetrahydrodipicolinate; (S)-2,3,4,5-tetrahydrodipicolinate; (S)-2-amino-6-oxohexanoate; 2-Hydroxyglutarate; 3-Hydroxybutyryl-CoA; Acetoacetyl-CoA; Acetyl-CoA; Adenosine diphosphate; Adenosine triphosphate; Aminoadipic acid; Cadaverine; Carbon dioxide; Coenzyme A; Crotonoyl-CoA; Diaminopimelic acid; Glutaconic acid; Glutaconyl-CoA; Glutaric acid; Glutaryl-CoA; Hydrogen Ion; L-Aspartate-semialdehyde; L-Aspartic acid; L-Aspartyl-4-phosphate; L-Glutamic acid; L-Lysine; NAD; NADH; NADP; NADPH; Oxoadipic acid; Oxoglutaric acid; Phosphate; Pyruvic acid; Saccharopine; Water; meso-diaminopimelate; oxidized electron acceptor; reduced electron acceptor

## References
PMID 15652176, PMID 22303247, PMID 9207839, PMID 11812229, PMID 12602885, PMID 11069709, PMID 11569502, PMID 10578049, PMID 20501910, PMID 23718121, PMID 19586914, PMID 16415216, PMID 11080311, PMID 16982622, PMID 22332816, PMID 11130712